# HGS
Organism: Homo sapiens

Complexes listed under this subunit:
1. CART complex: HGS, ACTN4, TRIM3, MYO5B [CORUM; PMID 15772161]
2. SIMPLE-HRS-STAM1 complex: HGS, STAM, LITAF [CORUM; PMID 23166352]
3. RIN1-STAM2-HRS complex: HGS, STAM2, RIN1 [CORUM, Compleat; PMID 17403676]
4. Hse1p/Vps27p complex: HGS, STAM2, WDFY1, STAM, WDFY2, ZFYVE21 [Compleat; PMID 12055639]
5. ESCRT-0 complex, STAM2 variant: HGS, STAM2 [ComplexPortal, hu.MAP2; PMID 14755292, 19278655]
6. Protein-sorting complex (Stam1, Hgs, Eps15): HGS, EPS15, STAM, EPS15L1 [Compleat; PMID 12551915]
7. Protein-sorting complex (Stam2, Hgs, Eps15): HGS, STAM2, EPS15, STAM, EPS15L1 [Compleat; PMID 12551915]
8. ESCRT-0 complex, STAM variant: HGS, STAM x2 [ComplexPortal, PDB, hu.MAP; PMID 14755292, 19278655; PDB:3f1i]